3-alpha-D-Galactosyl-[lipopolysaccharide glucose] (cpd12553) in ModelSEED biochemistry

formula C5H9O5R, charge 0, mass 0.0; SMILES *C1O[C@H](O)[C@H](O)[C@H](O)[C@H]1O

Synonyms: a 3-alpha-D-galactosyl-[lipopolysaccharide glucose]; a D-galactosyl-lipopolysaccharide

KEGG C04473; MetaCyc D-GALACTOSYL-LIPOPOLYSACCHARIDE

Formed in:
- UDP-galactose + LPS <=> UDP + 3-alpha-D-Galactosyl-[lipopolysaccharide glucose] (rxn06068, EC 2.4.1.44)
- UDP-galactose + Lipopolysaccharides <=> UDP + 3-alpha-D-Galactosyl-[lipopolysaccharide glucose] (rxn17598, EC 2.4.1.44)